Organism: Pseudomonas aeruginosa PAO1
Source: PAMDB

## Proteins
L-lactate dehydrogenase [cytochrome] (lldD, PA4771); L-lactate dehydrogenase (lldA, PA2382)

## Metabolites
Hydrogen ion; NADH; NAD+; pyruvate; (S)-lactate

Pathway: pyruvate fermentation to lactate (PWY-5481)